ATPK1
Arabidopsis thaliana, iPTMnet

Note: the organism is that of the substrates

Substrates (phosphorylation sites) (1):
- TIF3H1 (translation initiation factor 3 subunit H1): S178 (UniProt); PMID 23524850
